A lipid-related gene of Drosophila melanogaster (LIPID MAPS Proteome Database).

GO function: 1-acylglycerol-3-phosphate O-acyltransferase activity (IEA)
GO process: behavioral response to ethanol (IMP); phospholipid biosynthetic process (IEA)
GO component: membrane (IEA)
Domains: 1-acyl-sn-glycerol-3-phosphate acyltransferase; Phospholipid/glycerol acyltransferase

The entry described above is fu12, CG17608 gene product from transcript CG17608-RA (Drosophila melanogaster).